NAD de novo biosynthesis I

Source: MetaCyc pathway diagram

Processes:
1. asp + O2 => 2-iminosuccinate + H+ + hydrogen peroxide
   catalysed by: NadB (needs or is activated by FAD) (inhibited by meso-tartrate, 2-iminosuccinate, cibacron blue 3GA, NAD+); L-aspartate oxidase (inhibited by NAD+); L-aspartate oxidase [chloroplast]
2. 2-iminosuccinate + DHAP => 2 H2O + phosphate + quinolinate
   catalysed by: NadA (needs or is activated by a [4Fe-4S] iron-sulfur cluster) (inhibited by O2); quinolinate synthase [chloroplast]
3. PRPP + quinolinate + 2 H+ => diphosphate + CO2 + NaMN
   catalysed by: quinolinate phosphoribosyltransferase (decarboxylating); nicotinate-nucleotide pyrophosphorylase [carboxylating]; quinolinate phosphoribosyltransferase (decarboxylating) (needs or is activated by Mg2+) (inhibited by picolinate); quinolinate phosphoribosyltransferase (decarboxylating) [chloroplast]; quinolinate phosphoribosyl transferase (decarboxylating)
4. H+ + NaMN + ATP => diphosphate + nicotinate adenine dinucleotide
   catalysed by: nicotinate nucleotide adenylyltransferase (needs or is activated by Ni2+) (inhibited by Hg2+); nicotinate mononucleotide adenylyltransferase; PNAT-3; nicotinamide mononucleotide adenylyltransferase 1; nicotinamide mononucleotide adenylyltransferase 2; NadD (needs or is activated by Mg2+, K+); nicotinamide mononucleotide adenylyltransferase [multifunctional]
5. ATP + nicotinate adenine dinucleotide + ammonium => AMP + H+ + NAD+ + diphosphate
   catalysed by: NadE (needs or is activated by Mg2+) (inhibited by decoyinine, 3'-deoxyadenosine, psicofuranine, adenosine, AMP, ADP)
6. gln + nicotinate adenine dinucleotide + H2O + ATP => H+ + NAD+ + diphosphate + AMP + glu
   catalysed by: glutamine-dependent NAD(+) synthetase; NAD synthetase (glutamine dependent); NadE; glutamine-dependent NAD synthase

Identifier: PYRIDNUCSYN-PWY
